Reaction: an (R)-2-haloacid + H2O = Halide + (S)-2-Hydroxyacid
Not balanced or not checked.
Compounds:
- an (R)-2-haloacid (MNXM5914; chebi:137406), C2HO2*2, charge -1, SMILES [*]C([*])C(=O)[O-]
- H2O (WATER; mnx:WATER), H2O, charge 0, SMILES [H]O[H]
- Halide (MNXM727919; seedM:cpd11684), *, charge 0, SMILES [*]
- (S)-2-Hydroxyacid (MNXM732791; seedM:cpd12147), C2H2O3*, charge -1, SMILES [*][C@H](O)C(=O)[O-]

The same reaction in each source database:
- ModelSEED: H2O + (R)-2-Haloacid = H+ + Halide + (S)-2-Hydroxyacid

Names: (R)-2-haloacid halidohydrolase; R07308; 2-haloacid dehalogenase (configuration-inverting); (R)-2-haloacid dehalogenase
EC numbers: 3.8.1.10 (2-haloacid dehalogenase (configuration-inverting)); 3.8.1.9 ((R)-2-haloacid dehalogenase)
Source identifiers: ModelSEED rxn07231
MetaNetX MNXR151896
